# NAT2 polymorphism for poor drug metabolism
KEGG variant 10v1, Homo sapiens
Type: 
Gene: NAT2  N-acetyltransferase 2

Variations:
*5 mutation I114T; ClinVar: 723; dbSNP: rs1801280

References:
Butcher NJ et al. Pharmacogenetics of the arylamine N-acetyltransferases. Pharmacogenomics J 2:30-42 (2002) doi:10.1038/sj.tpj.6500053
Soejima M et al. Association of the diplotype configuration at the N-acetyltransferase 2 gene with adverse events with co-trimoxazole in Japanese patients with systemic lupus erythematosus. Arthritis Res Ther 9:R23 (2007) doi:10.1186/ar2134
